SynGO synapse annotation of Drd4
Organism: Rattus norvegicus
Type: Gene Ontology causal activity model
Rationale: Fig.1: "Activation of D4 receptors reversibly reduced NMDA receptor currents in acutely dissociated PFC pyramidal neurons. " Fig.2: "Activation of D4 receptors reduced the amplitude of NMDAR-mediated EPSCs in PFC slices but did not change the paired-pulse ratio of NMDAR EPSCs." Fig.6: "Activation of D4 receptors reduced the NMDAR surface expression and increased the NMDAR internalization in a CaMKII-dependent manner. ". Experimental description: " Briefly, PFC was dissected from 18 d rat embryos, "

Annotated activities:
1. activity of Drd4 [cell fractionation, cell-based assay, patch-clamp recording, pharmacological assay, qualitative western immunoblotting, wide-field fluorescence microscopy: PMID 14586014]
   part of: regulation of postsynaptic membrane neurotransmitter receptor levels (occurs in glutamatergic synapse (part of neocortex)) [PMID 14586014]

Gene products: Drd4